EC 5.1.1.15: 2-aminohexano-6-lactam racemase (BRENDA) (part 1 of 2)
Reaction: (S)-2-aminohexano-6-lactam = (R)-2-aminohexano-6-lactam
Class: Isomerases > Racemases and epimerases > Acting on amino acids and derivatives
Synonyms: ACL racemase, ACLR, alpha-Amino-delta-valerolactam racemase, alpha-Amino-epsilon-caprolactam racemase, Aminocaprolactam racemase, Racemase, alpha-amino-epsilon-caprolactam, Racemase, alpha-amino-epsilon-caprolactam (Achromobacter obae reduced)
BRENDA pathways: alanine metabolism
MetaCyc pathways: L-alanine degradation I; alanine racemization; anaerobic energy metabolism (invertebrates, cytosol); ansatrienin biosynthesis

Protein:
- Achromobacter obae, Brucella anthropi IA / NCBIMB41129, Citreicella sp. SE45, Glutamicibacter nicotianae, Glutamicibacter nicotianae NCIMB 41126 [Ahmed 1986, Ahmed 1984, Ahmed 1985, Ahmed 1983a, Ahmed 1983b, Fukumura 1977, Crosby 1991, Asano 2005, Yamaguchi 2007, Payoungkiattikun 2015, Payoungkiattikun 2017]
- CCM 3443; Pseudomonas sp., Pseudomonas sp. CCM 3443 [Plhackova 1982]
- FERM-P776; Achromobacter obae, Achromobacter obae FERM-P776 [Ahmed 1982]
- isolated from soil; Ensifer sp. 23-3 [Matsui 2017]
- A3TM80; Janibacter sp. HTCC2649 [Payoungkiattikun 2015]
- aaarA (Q06K28); Brucella anthropi [Frese 2018]
- F7Y223; Mesorhizobium opportunistum, Mesorhizobium opportunistum WSM 2075 [Payoungkiattikun 2015]
- H0FT96; Sinorhizobium meliloti CCNWSX0020 [Payoungkiattikun 2015]
- H0FT96, SMc02413 (Q92MM4); Sinorhizobium meliloti [Payoungkiattikun 2015]
- Mvan_2918 (A1T974); Mycolicibacterium vanbaalenii, Mycolicibacterium vanbaalenii PYR-1 [Payoungkiattikun 2015]
- Oant_4493 (A6X7I5); Brucella anthropi, Brucella anthropi ATCC 49188 / DSM 6882 / JCM 21032 / NBRC 15819 / NCTC 12168 [Payoungkiattikun 2015]
- Q7M181; Achromobacter obae [Okazaki 2009, Payoungkiattikun 2015, Payoungkiattikun 2017]
- Smed_5339 (A6UKD1) (i.e. Ensifer medicae strain WSM 419); Sinorhizobium medicae, Sinorhizobium medicae WSM 419 [Payoungkiattikun 2015]

Reaction and mechanism:
- (S)-2-aminohexano-6-lactam = (R)-2-aminohexano-6-lactam (D- and L-amino acids are produced from L- and D-amino acid amides by D-aminopeptidase from Ochrobactrum anthropi C1-38 and L-amino acid amidase from Pseudomonas azotoformans IAM 1603, respectively, in the presence of alpha-amino-epsilon-caprolactam racemase from Achromobacter obae. Substrate: L-alanine amide, product: D-alanine (100% yield), substrate: L-2-aminobutyric amide, product: D-2-aminobutyric acid (100% yield), substrate: L-serine amide, product: D-serine (94% yield), substrate: L-methionine amide, product: D-methionine (100% yield), substrate: D-alanine amide, product: L-alanine (100% yield), substrate: D-leucine amide, product: L-leucine (100% yield), substrate: D-methionine amide, product: L-methionine (100% yield)); Achromobacter obae [Yamaguchi 2007]
- (S)-2-aminohexano-6-lactam = (R)-2-aminohexano-6-lactam (single base mechanism); Achromobacter obae [Ahmed 1986]
- (S)-2-aminohexano-6-lactam = (R)-2-aminohexano-6-lactam (the racemization of ACL racemase proceeds via a two-base mechanism); Achromobacter obae [Payoungkiattikun 2015]

Natural substrates and products:
- the enzyme encoded by gene ABI14443 is an amino acid amide racemase (UniProt ID Q06K28), that shows enhanced alpha-amino-epsilon-caprolactam racemase activity on D- and L-2-aminohexano-6-lactams; Brucella anthropi, Brucella anthropi IA / NCBIMB41129 [Payoungkiattikun 2015]
- the enzyme encoded by gene CQ758817 shows enhanced alpha-amino-epsilon-caprolactam racemase activity on D- and L-2-aminohexano-6-lactams; Glutamicibacter nicotianae [Payoungkiattikun 2015]
- the enzyme encoded by gene CSE45_2055 is a 2,2-dialkylglycine decarboxylase, EC 4.1.1.64 (UniProt ID D0D2T1), that shows enhanced alpha-amino-epsilon-caprolactam racemase activity on D- and L-2-aminohexano-6-lactams; Citreicella sp. SE45 [Payoungkiattikun 2015, Payoungkiattikun 2017]
- the enzyme encoded by gene JNB_04915 is a Putative aminotransferase protein (UniProt ID A3TM80), that shows enhanced alpha-amino-epsilon-caprolactam racemase activity on D- and L-2-aminohexano-6-lactams; Janibacter sp. HTCC2649 [Payoungkiattikun 2015]
- the enzyme encoded by gene Mesop_2670 is an aminotransferase class-III (UniProt ID F7Y223), that shows enhanced alpha-amino-epsilon-caprolactam racemase activity on D- and L-2-aminohexano-6-lactams; Mesorhizobium opportunistum [Payoungkiattikun 2015]
- the enzyme encoded by gene Mvan_2918 is an aminotransferase (EC 2.6.1, UniProt ID A1T974), that shows enhanced alpha-amino-epsilon-caprolactam racemase activity on D- and L-2-aminohexano-6-lactams; Mycolicibacterium vanbaalenii [Payoungkiattikun 2015]
- the enzyme encoded by gene Oant_4493 is an aminotransferase class-III (UniProt ID A6X7I5), that shows enhanced alpha-amino-epsilon-caprolactam racemase activity on D- and L-2-aminohexano-6-lactams; Brucella anthropi [Payoungkiattikun 2015]
- the enzyme encoded by gene SM0020_01805 is an acetylornithine transaminase (UniProt ID H0FT96), that shows enhanced alpha-amino-epsilon-caprolactam racemase activity on D- and L-2-aminohexano-6-lactams; Sinorhizobium meliloti [Payoungkiattikun 2015]
- the enzyme encoded by gene SMc02413 is a class-III pyridoxal-phosphate-dependent aminotransferase family protein, UniProt ID Q92MM4,that shows enhanced alpha-amino-epsilon-caprolactam racemase activity on D- and L-2-aminohexano-6-lactams; Sinorhizobium meliloti [Payoungkiattikun 2015]
- the enzyme encoded by gene Smed_5339 is an aminotransferase class-III (UniProt ID A6UKD1), that shows enhanced alpha-amino-epsilon-caprolactam racemase activity on D- and L-2-aminohexano-6-lactams; Sinorhizobium medicae [Payoungkiattikun 2015]
- D-2-aminohexano-6-lactam <=> L-2-aminohexano-6-lactam; Ensifer sp. 23-3, Achromobacter obae [Matsui 2017, Payoungkiattikun 2017]
- L-2-aminohexano-6-lactam <=> D-2-aminohexano-6-lactam; Achromobacter obae [Payoungkiattikun 2015, Payoungkiattikun 2017]
- L-alpha-Amino-epsilon-caprolactam <=> D-alpha-Amino-epsilon-caprolactam; Achromobacter obae [Okazaki 2009]

Substrates and products:
- The enzyme acts on a broad range of amino acid amides, particularly unbranched amino acid amides including L-alanine amide and L-serine amide. No activity with L-tyrosine amide; Achromobacter obae, Citreicella sp. SE45 [Payoungkiattikun 2017]
- no racemization activity is observed with dipeptides or amino acid derivatives, such as L-Ala-D-Ala, D-Ala-L-Ala, L-alanylglycine, L-phenylglycine, or L-alanine methylester; Achromobacter obae [Asano 2005]
- the enzyme acts on 2-aminohexano-6-lactam and 2-amino acid amides, the enzyme prefers the D-enantiomers as substrates; Ensifer sp. 23-3 [Matsui 2017]
- the enzyme catalyzes alpha-proton exchange of the substrate with deuterium during racemization in deuterium oxide; Achromobacter obae [Ahmed 1983a]
- the enzyme is also active on L-alanine, L-alanine amide, L-serine amide, L-leucine amide, L-valine amide, L-methionine amide, L-phenylalanine amide, L-phenylglycine amide, and L-tyrosine amide, cf. EC 5.1.1.10; Sinorhizobium meliloti [Payoungkiattikun 2015]
- the enzyme is also active on L-alanine, L-alanine amide, L-serine amide, L-leucine amide, L-valine amide, L-methionine amide, L-phenylalanine amide, and L-phenylglycine amide, and not active on L-tyrosine amide, cf. EC 5.1.1.10; Citreicella sp. SE45 [Payoungkiattikun 2015]
- the enzyme is also active on L-alanine, L-alanine amide, L-serine amide, L-valine amide, L-methionine amide, L-phenylalanine amide, L-leucine amide, and L-phenylglycine amide, and not active on L-tyrosine amide, cf. EC 5.1.1.10; Achromobacter obae [Payoungkiattikun 2015]
- the enzyme is also active on L-alanine, L-alanine amide, L-serine amide, L-valine amide, L-methionine amide, L-phenylalanine amide, L-phenylglycine amide, L-leucine amide, and L-tyrosine amide, cf. EC 5.1.1.10; Glutamicibacter nicotianae, Mesorhizobium opportunistum [Payoungkiattikun 2015]
- the enzyme is also active on L-alanine, L-alanine amide, L-serine amide, L-valine amide, L-methionine amide, L-phenylalanine amide, L-tyrosine amide, and L-phenylglycine amide, and not active on L-leucine amide, cf. EC 5.1.1.10; Sinorhizobium medicae, Brucella anthropi [Payoungkiattikun 2015]
- the enzyme is also active on L-alanine, L-alanine amide, L-serine amide, L-valine amide, L-methionine amide, L-phenylalanine amide, and L-phenylglycine amide, and not active on L-leucine amide, and L-tyrosine amide, cf. EC 5.1.1.10; Brucella anthropi, Sinorhizobium meliloti, Janibacter sp. HTCC2649, Brucella anthropi IA / NCBIMB41129 [Payoungkiattikun 2015]
- the enzyme is also active on L-alanine, L-alanine amide, L-valine amide, L-methionine amide, L-phenylalanine amide, and L-phenylglycine amide, and not active on L-leucine amide, L-serine amide, and L-tyrosine amide, cf. EC 5.1.1.10; Mycolicibacterium vanbaalenii [Payoungkiattikun 2015]
- D-2-amino-delta-valerolactam <=> L-2-amino-delta-valerolactam (best substrate); Ensifer sp. 23-3 [Matsui 2017]
- D-2-amino-omega-octalactam <=> L-2-amino-omega-octalactam (1.78% activity compared to D-2-aminohexano-6-lactam); Ensifer sp. 23-3 [Matsui 2017]
- D-2-aminobutyric acid amide <=> L-2-aminobutyric acid amide (0.19% activity compared to D-2-aminohexano-6-lactam); Ensifer sp. 23-3 [Matsui 2017]
- D-2-aminohexano-6-lactam <=> L-2-aminohexano-6-lactam; Brucella anthropi, Glutamicibacter nicotianae, Achromobacter obae, Sinorhizobium medicae, Sinorhizobium meliloti, Janibacter sp. HTCC2649, Mesorhizobium opportunistum, Mycolicibacterium vanbaalenii, Citreicella sp. SE45, Brucella anthropi IA / NCBIMB41129 [Payoungkiattikun 2015]
- D-2-aminohexano-6-lactam <=> L-2-aminohexano-6-lactam (high activity); Ensifer sp. 23-3 [Matsui 2017]
- D-2-aminohexano-6-lactam <=> L-2-aminohexano-6-lactam (preferred substrate); Achromobacter obae, Citreicella sp. SE45 [Payoungkiattikun 2017]
- D-Ala <=> L-Ala; Achromobacter obae [Asano 2005]
- D-alanine amide <=> L-alanine amide (2.12% activity compared to D-2-aminohexano-6-lactam); Ensifer sp. 23-3 [Matsui 2017]
- D-alpha-amino-beta-caprolactam -> DL-alpha-amino-beta-caprolactam; Achromobacter obae [Crosby 1991]
- L-(-)-alpha-amino-epsilon-caprolactam <=> D-(-)-alpha-amino-epsilon-caprolactam; Brucella anthropi [Frese 2018]
- L-2-amino-delta-valerolactam <=> D-2-amino-delta-valerolactam (17.2% activity compared to D-2-aminohexano-6-lactam); Ensifer sp. 23-3 [Matsui 2017]
- L-2-amino-omega-octalactam <=> D-2-amino-omega-octalactam (1.41% activity compared to D-2-aminohexano-6-lactam); Ensifer sp. 23-3 [Matsui 2017]
- L-2-aminobutyric acid amide <=> D-2-aminobutyric acid amide; Achromobacter obae [Asano 2005]
- L-2-aminobutyric acid amide <=> D-2-aminobutyric acid amide (0.08% activity compared to D-2-aminohexano-6-lactam); Ensifer sp. 23-3 [Matsui 2017]
- L-2-aminohexano-6-lactam <=> D-2-aminohexano-6-lactam; Brucella anthropi, Glutamicibacter nicotianae, Sinorhizobium medicae, Sinorhizobium meliloti, Janibacter sp. HTCC2649, Mesorhizobium opportunistum, Mycolicibacterium vanbaalenii, Citreicella sp. SE45, Brucella anthropi IA / NCBIMB41129 [Payoungkiattikun 2015]
- L-2-aminohexano-6-lactam <=> D-2-aminohexano-6-lactam (high activity); Ensifer sp. 23-3, Achromobacter obae, Citreicella sp. SE45 [Matsui 2017, Payoungkiattikun 2017]
- L-alanine amide -> D-alanine amide; Achromobacter obae [Yamaguchi 2007]
- L-alanine amide <=> D-alanine amide; Achromobacter obae, Citreicella sp. SE45 [Payoungkiattikun 2017]
- L-alanine amide <=> D-alanine amide (0.77% activity compared to D-2-aminohexano-6-lactam); Ensifer sp. 23-3 [Matsui 2017]
- L-alpha-Amino-beta-thio-epsilon-caprolactam -> D-alpha-Amino-beta-thio-epsilon-caprolactam (racemized more than 3times faster and binds about 4fold stronger to the enzyme than L-alpha-amino-epsilon-caprolactam); Achromobacter obae [Ahmed 1984]
- L-alpha-Amino-delta-valerolactam -> D-alpha-Amino-delta-valerolactam; Achromobacter obae [Ahmed 1983b]
- L-alpha-Amino-epsilon-caprolactam -> D-alpha-Amino-epsilon-caprolactam; Achromobacter obae, Pseudomonas sp., Pseudomonas sp. CCM 3443 [Ahmed 1986, Ahmed 1984, Ahmed 1985, Ahmed 1983b, Fukumura 1977, Plhackova 1982, Asano 2005]
- L-alpha-Amino-epsilon-caprolactam -> D-alpha-Amino-epsilon-caprolactam (r); Achromobacter obae, Achromobacter obae FERM-P776 [Ahmed 1982, Ahmed 1983a]
- L-leucine amide <=> D-leucine amide; Achromobacter obae, Citreicella sp. SE45 [Payoungkiattikun 2017]
- L-methionine amide <=> D-methionine amide; Achromobacter obae, Citreicella sp. SE45 [Payoungkiattikun 2017]
- L-phenylalanine amide <=> D-phenylalanine amide; Achromobacter obae, Citreicella sp. SE45, Brucella anthropi [Payoungkiattikun 2017, Frese 2018]
- L-phenylalanine methyl ester <=> D-phenylalanine methyl ester; Brucella anthropi [Frese 2018]
- L-phenylglycine amide <=> D-phenylglycine amide; Achromobacter obae, Citreicella sp. SE45 [Payoungkiattikun 2017]
- L-serine amide <=> D-serine amide; Achromobacter obae, Citreicella sp. SE45 [Payoungkiattikun 2017]
- L-valine amide <=> D-valine amide; Achromobacter obae, Citreicella sp. SE45 [Payoungkiattikun 2017]

Cofactors:
- pyridoxal 5'-phosphate; Achromobacter obae, Citreicella sp. SE45 [Yamaguchi 2007, Payoungkiattikun 2017]
- pyridoxal 5'-phosphate (PLP, the enzyme is a fold-type I PLP-dependent enzyme); Achromobacter obae [Payoungkiattikun 2015, Payoungkiattikun 2017]
- pyridoxal 5'-phosphate (contains pyridoxal 5'-phosphate); Achromobacter obae [Fukumura 1977]
- pyridoxal 5'-phosphate (dependent on, may be tightly bound to the enzyme); Ensifer sp. 23-3 [Matsui 2017]
- pyridoxal 5'-phosphate (enzyme contains 1 mol of pyridoxal 5'-phosphate per mol of enzyme. Km: 0.00021 mM); Achromobacter obae [Ahmed 1983a]
- pyridoxal 5'-phosphate (pyridoxal 5'-phosphate dependent enzyme); Brucella anthropi [Frese 2018]

Inhibitors (-):
- poor inhibition by EDTA at 2-10 mM; Citreicella sp. SE45 [Payoungkiattikun 2017]
- racemization activity can partially be recovered by the subsequent addition of 1.0 mM pyridoxal 5'-phosphate; Ensifer sp. 23-3 [Matsui 2017]
- 2-Methyl-3-benzothiazolonehydrazone hydrochloride; Achromobacter obae [Ahmed 1983a]
- 5,5'-dithiobis(2-nitrobenzoic acid) (complete inhibition at 1 mM); Ensifer sp. 23-3 [Matsui 2017]
- 8-hydroxyquinoline (59% inhibition at 1 mM); Ensifer sp. 23-3 [Matsui 2017]
- Ag+ (88% inhibition at 1 mM); Ensifer sp. 23-3 [Matsui 2017]
- Al3+ (57% inhibition at 1 mM); Ensifer sp. 23-3 [Matsui 2017]
- Ala (weak); Achromobacter obae [Ahmed 1983a]
- Ca2+ (44% inhibition at 5 mM); Citreicella sp. SE45 [Payoungkiattikun 2017]
- Cd2+ (57% inhibition at 1 mM); Ensifer sp. 23-3 [Matsui 2017]
- Co2+ (32% inhibition at 1 mM); Ensifer sp. 23-3 [Matsui 2017]
- Co2+ (59% inhibition at 5 mM); Citreicella sp. SE45 [Payoungkiattikun 2017]
- Cr3+ (23% inhibition at 1 mM); Ensifer sp. 23-3 [Matsui 2017]
- Cu2+ (92% inhibition at 5 mM); Citreicella sp. SE45 [Payoungkiattikun 2017]
- Cu2+ (complete inhibition at 1 mM); Ensifer sp. 23-3 [Matsui 2017]
- CuSO4; Achromobacter obae [Ahmed 1983a]
- D-alpha-Amino-delta-valerolactam; Achromobacter obae [Ahmed 1985]
- D-alpha-aminobutyrate; Achromobacter obae [Ahmed 1985]
- D-cycloserine; Achromobacter obae [Ahmed 1983a]
- D-cycloserine (21% inhibition at 1 mM); Ensifer sp. 23-3 [Matsui 2017]
- D-Lys; Achromobacter obae [Ahmed 1985]
- D-Orn; Achromobacter obae [Ahmed 1985]
- D-penicillamine (88% inhibition at 1 mM); Ensifer sp. 23-3 [Matsui 2017]
- epsilon-Caprolactam; Achromobacter obae [Ahmed 1983a]
- Fe2+ (97% inhibition at 5 mM); Citreicella sp. SE45 [Payoungkiattikun 2017]
- Glu (weak); Achromobacter obae [Ahmed 1983a]
- Gly; Achromobacter obae [Ahmed 1983a]
- Hg2+ (complete inhibition at 1 mM); Ensifer sp. 23-3 [Matsui 2017]
- HgCl2; Achromobacter obae [Ahmed 1983a]
- hydroxylamine; Achromobacter obae [Ahmed 1983a, Fukumura 1977]
- hydroxylamine (5 mM); Achromobacter obae [Ahmed 1982]
- hydroxylamine (complete inhibition at 1 mM); Ensifer sp. 23-3 [Matsui 2017]
- iodoacetic acid (12% inhibition at 1 mM); Ensifer sp. 23-3 [Matsui 2017]
- L-alpha-Amino-delta-valerolactam (inactivation is due to conversion of the enzyme-bound pyridoxal 5'-phosphate into pyridoxamine 5'-phosphate by transamination with L-alpha-amino-delta-valerolactam); Achromobacter obae [Ahmed 1985]
- L-alpha-aminobutyrate; Achromobacter obae [Ahmed 1985]
- L-Arg; Achromobacter obae [Ahmed 1985]
- L-His; Achromobacter obae [Ahmed 1985, Ahmed 1983a]
- L-Lys; Achromobacter obae [Ahmed 1985, Ahmed 1983a]
- L-Met; Achromobacter obae [Ahmed 1983a]
- L-Orn; Achromobacter obae [Ahmed 1985, Ahmed 1983a]
- L-Phe (weak); Achromobacter obae [Ahmed 1985]
- L-Trp (weak); Achromobacter obae [Ahmed 1985]
- Leu (weak); Achromobacter obae [Ahmed 1983a]
- Mg2+ (45% inhibition at 5 mM); Citreicella sp. SE45 [Payoungkiattikun 2017]
- Mn2+ (49% inhibition at 5 mM); Citreicella sp. SE45 [Payoungkiattikun 2017]
- Mn2+ (62% inhibition at 1 mM); Ensifer sp. 23-3 [Matsui 2017]
- N-ethylmaleimide (50% inhibition at 1 mM); Ensifer sp. 23-3 [Matsui 2017]
- NEM; Achromobacter obae [Ahmed 1983a]
- Ni2+ (55% inhibition at 5 mM); Citreicella sp. SE45 [Payoungkiattikun 2017]
- Ni2+ (58% inhibition at 1 mM); Ensifer sp. 23-3 [Matsui 2017]
- PCMB; Achromobacter obae [Ahmed 1983a]
- phenylhydrazine; Achromobacter obae [Ahmed 1983a]
- phenylmethane sulfonyl fluoride (59% inhibition at 1 mM); Ensifer sp. 23-3 [Matsui 2017]
- Pro (weak); Achromobacter obae [Ahmed 1983a]
- Sodium borohydride; Achromobacter obae [Ahmed 1983a]
- taurine; Achromobacter obae [Ahmed 1985]
- Zn2+ (43% inhibition at 1 mM); Ensifer sp. 23-3 [Matsui 2017]

KM:
- 1.1 mM for L-2-aminobutyric acid amide; Achromobacter obae [Asano 2005]
- 1.3 mM for L-alanine amide (recombinant enzyme, pH 7.0, 30°C); Ensifer sp. 23-3 [Matsui 2017]
- 1.5 mM for L-alpha-Amino-beta-thio-epsilon-caprolactam; Achromobacter obae [Ahmed 1984]
- 10 mM for L-alpha-amino-epsilon-caprolactam; Achromobacter obae [Asano 2005]
- 11.2 mM for L-2-aminohexano-6-lactam (recombinant enzyme, pH 7.0, 30°C); Ensifer sp. 23-3 [Matsui 2017]
- 2.1 mM for L-2-aminobutyric acid amide (recombinant enzyme, pH 7.0, 30°C); Ensifer sp. 23-3 [Matsui 2017]
- 2.17 mM for L-2-aminohexano-6-lactam (recombinant enzyme, pH 7.5, 30°C); Citreicella sp. SE45 [Payoungkiattikun 2017]
- 2.5 mM for L-Ala; Achromobacter obae [Asano 2005]
- 2.9 mM for L-alpha-Amino-delta-valerolactam; Achromobacter obae [Ahmed 1983b]
- 3.4 mM for D-Ala; Achromobacter obae [Asano 2005]
- 3.5 mM for D-2-Aminobutyric acid amide (recombinant enzyme, pH 7.0, 30°C); Ensifer sp. 23-3 [Matsui 2017]
- 3.5 mM for D-alpha-Amino-epsilon-caprolactam; Achromobacter obae [Asano 2005]
- 3.8 mM for D-alanine amide (recombinant enzyme, pH 7.0, 30°C); Ensifer sp. 23-3 [Matsui 2017]
- 5.3 mM for D-2-aminohexano-6-lactam (recombinant enzyme, pH 7.5, 30°C); Citreicella sp. SE45 [Payoungkiattikun 2017]
- 6 mM for L-alpha-amino-epsilon-caprolactam; Achromobacter obae [Ahmed 1984, Ahmed 1982, Ahmed 1983a]
- 8 mM for D-alpha-Amino-epsilon-caprolactam; Achromobacter obae [Ahmed 1982, Ahmed 1983a]

kcat:
- 0.7 s-1 for L-2-aminobutyric acid amide (recombinant enzyme, pH 7.0, 30°C); Ensifer sp. 23-3 [Matsui 2017]
- 1.1 s-1 for D-2-Aminobutyric acid amide (recombinant enzyme, pH 7.0, 30°C); Ensifer sp. 23-3 [Matsui 2017]
- 10.2 s-1 for D-alanine amide (recombinant enzyme, pH 7.0, 30°C); Ensifer sp. 23-3 [Matsui 2017]
- 3.3 s-1 for L-alanine amide (recombinant enzyme, pH 7.0, 30°C); Ensifer sp. 23-3 [Matsui 2017]
- 371 s-1 for L-2-aminohexano-6-lactam (recombinant enzyme, pH 7.0, 30°C); Ensifer sp. 23-3 [Matsui 2017]
- 465 s-1 for L-2-aminohexano-6-lactam (recombinant enzyme, pH 7.5, 30°C); Citreicella sp. SE45 [Payoungkiattikun 2017]

kcat/KM:
- 0.31 mM-1 s-1 for D-2-Aminobutyric acid amide (recombinant enzyme, pH 7.0, 30°C); Ensifer sp. 23-3 [Matsui 2017]
- 0.33 mM-1 s-1 for L-2-aminobutyric acid amide (recombinant enzyme, pH 7.0, 30°C); Ensifer sp. 23-3 [Matsui 2017]
- 2.54 mM-1 s-1 for L-alanine amide (recombinant enzyme, pH 7.0, 30°C); Ensifer sp. 23-3 [Matsui 2017]
- 2.68 mM-1 s-1 for D-alanine amide (recombinant enzyme, pH 7.0, 30°C); Ensifer sp. 23-3 [Matsui 2017]
- 214 mM-1 s-1 for L-2-aminohexano-6-lactam (recombinant enzyme, pH 7.5, 30°C); Citreicella sp. SE45 [Payoungkiattikun 2017]
- 33.1 mM-1 s-1 for L-2-aminohexano-6-lactam (recombinant enzyme, pH 7.0, 30°C); Ensifer sp. 23-3 [Matsui 2017]

Specific activity:
- 300 U/liter culture; Achromobacter obae [Yamaguchi 2007]
- the effect of the concentration of L-alanine amide on the racemization reaction catalyzed by ACL racemase is investigated. Formation of D-alanine amide increases when the concentration of L-alanine amide is increased from 0.6 M to 1.2 M, indicating that the enzyme activity is not inhibited by the high substrate concentration; Achromobacter obae [Yamaguchi 2007]
- 0.04 µmol/min/mg (purified recombinant enzyme, substrate L-valine amide, pH 7.5, 30°C); Citreicella sp. SE45 [Payoungkiattikun 2017]
- 0.06 µmol/min/mg (purified recombinant enzyme, substrate L-valine amide, pH 7.5, 30°C); Achromobacter obae [Payoungkiattikun 2017]
- 0.1 µmol/min/mg (purified recombinant enzyme, substrate L-phenylglycine, pH 7.5, 30°C); Achromobacter obae, Citreicella sp. SE45 [Payoungkiattikun 2017]
- 0.2 µmol/min/mg (purified recombinant enzyme, substrate L-phenylalanine, pH 7.5, 30°C); Achromobacter obae [Payoungkiattikun 2017]
- 0.3 µmol/min/mg (purified recombinant enzyme, substrate L-phenylalanine, pH 7.5, 30°C); Citreicella sp. SE45 [Payoungkiattikun 2017]
- 0.8 µmol/min/mg (purified recombinant enzyme, substrate L-methionine amide, pH 7.5, 30°C); Achromobacter obae [Payoungkiattikun 2017]
- 0.9 µmol/min/mg (purified recombinant enzyme, substrate L-methionine amide, pH 7.5, 30°C); Citreicella sp. SE45 [Payoungkiattikun 2017]
- 1.5 µmol/min/mg (purified recombinant enzyme, substrate L-leucine amide, pH 7.5, 30°C); Citreicella sp. SE45 [Payoungkiattikun 2017]
- 1.8 µmol/min/mg (purified recombinant enzyme, substrate L-leucine amide, pH 7.5, 30°C); Achromobacter obae [Payoungkiattikun 2017]
- 105 µmol/min/mg (purified enzyme, substrate D-2-aminohexano-6-lactam, pH 7.0, 30°C); Sinorhizobium meliloti [Payoungkiattikun 2015]
- 107 µmol/min/mg (purified enzyme, substrate L-2-aminohexano-6-lactam, pH 7.0, 30°C); Sinorhizobium meliloti [Payoungkiattikun 2015]
- 1072 µmol/min/mg (purified enzyme, substrate D-2-aminohexano-6-lactam, pH 7.0, 30°C); Sinorhizobium medicae [Payoungkiattikun 2015]
- 11 µmol/min/mg (purified enzyme, substrate L-2-aminohexano-6-lactam, pH 7.0, 30°C); Brucella anthropi [Payoungkiattikun 2015]
- 1225 µmol/min/mg (purified enzyme, substrate D-2-aminohexano-6-lactam, pH 8.0, 30°C); Brucella anthropi [Payoungkiattikun 2015]
- 133 µmol/min/mg (purified enzyme, substrate D-2-aminohexano-6-lactam, pH 7.0, 30°C); Mesorhizobium opportunistum [Payoungkiattikun 2015]
- 15.3 µmol/min/mg (substrate: L-phenylalanine methyl ester, pH and temperature not specified in the publication); Brucella anthropi [Frese 2018]
- 16 µmol/min/mg (purified recombinant enzyme, substrate L-serine amide, pH 7.5, 30°C); Achromobacter obae [Payoungkiattikun 2017]
- 16.7 µmol/min/mg (purified recombinant enzyme, substrate L-alanine amide, pH 7.5, 30°C); Achromobacter obae [Payoungkiattikun 2017]
- 17.5 µmol/min/mg (purified recombinant enzyme, substrate L-alanine amide, pH 7.5, 30°C); Citreicella sp. SE45 [Payoungkiattikun 2017]
- 182 µmol/min/mg (purified enzyme, substrate L-2-aminohexano-6-lactam, pH 7.0, 30°C); Glutamicibacter nicotianae [Payoungkiattikun 2015]
- 20 µmol/min/mg (purified enzyme, substrate L-2-aminohexano-6-lactam, pH 7.0, 30°C); Mycolicibacterium vanbaalenii [Payoungkiattikun 2015]
- 21.6 µmol/min/mg (purified recombinant enzyme, substrate L-serine amide, pH 7.5, 30°C); Citreicella sp. SE45 [Payoungkiattikun 2017]
- 2337 µmol/min/mg (substrate: L-(-)-alpha-amino-epsilon-caprolactam, pH and temperature not specified in the publication); Brucella anthropi [Frese 2018]
- 260 µmol/min/mg (purified enzyme, substrate D-2-aminohexano-6-lactam, pH 7.0, 30°C); Sinorhizobium meliloti [Payoungkiattikun 2015]
- 365 µmol/min/mg (purified recombinant His-tagged enzyme, substrate D-2-aminohexano-6-lactam, pH 7.0, 30°C); Ensifer sp. 23-3 [Matsui 2017]
- 380 µmol/min/mg; Achromobacter obae [Ahmed 1982]
- 39 µmol/min/mg (purified enzyme, substrate L-2-aminohexano-6-lactam, pH 7.0, 30°C); Mesorhizobium opportunistum [Payoungkiattikun 2015]
- 422 µmol/min/mg (purified enzyme, substrate D-2-aminohexano-6-lactam, pH 7.0, 30°C); Glutamicibacter nicotianae [Payoungkiattikun 2015]
- 443 µmol/min/mg (purified enzyme, substrate L-2-aminohexano-6-lactam, pH 7.0, 30°C); Achromobacter obae [Payoungkiattikun 2015]
- 443 µmol/min/mg (purified recombinant enzyme, substrate L-aspartate, pH 7.5, 30°C); Achromobacter obae [Payoungkiattikun 2017]
- 444 µmol/min/mg (purified enzyme, substrate L-2-aminohexano-6-lactam, pH 8.0, 30°C); Brucella anthropi [Payoungkiattikun 2015]
- 47 µmol/min/mg (purified enzyme, substrate D-2-aminohexano-6-lactam, pH 7.0, 30°C); Janibacter sp. HTCC2649 [Payoungkiattikun 2015]
- 5.2 µmol/min/mg (substrate: L-phenylalanine amide, pH and temperature not specified in the publication); Brucella anthropi [Frese 2018]
- 5.3 µmol/min/mg (crude recombinant enzyme, substrate L-2-aminohexano-6-lactam, pH 7.5, 30°C); Citreicella sp. SE45 [Payoungkiattikun 2017]
- 520 µmol/min/mg (purified enzyme, substrate L-2-aminohexano-6-lactam, pH 7.0, 30°C); Sinorhizobium medicae [Payoungkiattikun 2015]
- 627 µmol/min/mg (purified enzyme, substrate D-2-aminohexano-6-lactam, pH 7.0, 30°C); Achromobacter obae [Payoungkiattikun 2015]
- 627 µmol/min/mg (purified recombinant enzyme, substrate D-aspartate, pH 7.5, 30°C); Achromobacter obae [Payoungkiattikun 2017]
- 63 µmol/min/mg (purified enzyme, substrate D-2-aminohexano-6-lactam, pH 7.0, 30°C); Brucella anthropi [Payoungkiattikun 2015]
- 63 µmol/min/mg (purified enzyme, substrate L-2-aminohexano-6-lactam, pH 7.0, 30°C); Janibacter sp. HTCC2649 [Payoungkiattikun 2015]
- 68 µmol/min/mg (purified enzyme, substrate L-2-aminohexano-6-lactam, pH 7.0, 30°C); Sinorhizobium meliloti [Payoungkiattikun 2015]
- 681 µmol/min/mg (purified enzyme, substrate L-2-aminohexano-6-lactam, pH 7.5, 30°C); Citreicella sp. SE45 [Payoungkiattikun 2015]
- 681 µmol/min/mg (purified recombinant enzyme, substrate L-2-aminohexano-6-lactam, pH 7.5, 30°C); Citreicella sp. SE45 [Payoungkiattikun 2017]
- 772 µmol/min/mg (purified enzyme, substrate D-2-aminohexano-6-lactam, pH 7.5, 30°C); Citreicella sp. SE45 [Payoungkiattikun 2015]
- 772 µmol/min/mg (purified recombinant enzyme, substrate D-2-aminohexano-6-lactam, pH 7.5, 30°C); Citreicella sp. SE45 [Payoungkiattikun 2017]
- 94 µmol/min/mg (purified enzyme, substrate D-2-aminohexano-6-lactam, pH 7.0, 30°C); Mycolicibacterium vanbaalenii [Payoungkiattikun 2015]

Function:
- analysis of the structure-function relationship, overview. Lys241 is a key amino acid residue, active site structure of ACL racemase. The substrate binding site is typically located between Trp49 and Tyr137. Lys241 Nepsilon is considered to be important for recognizing the carbonyl O of the substrate. Lys241 also forms a salt bridge with Glu396. Asp210 and Lys267 are two plausible acid/base catalytic candidate residues, situated on the re and si faces of the pyridoxal 5'-phosphate ring, respectively. The racemization of ACL racemase proceeds via a two-base mechanism; Achromobacter obae [Payoungkiattikun 2015]
- evolution (the deduced amino acid sequence of ACLR from Ensifer sp. 23-3 exhibits high similarity (99%) to that of aspartate aminotransferase family protein (UniProt ID W8HW01) from Ensifer adhaerens strain OV14); Ensifer sp. 23-3 [Matsui 2017]
- evolution (the enzyme belongs to the fold-type I PLP-dependent enzyme family); Achromobacter obae [Payoungkiattikun 2015]
- malfunction (the mutation of either Asp210 or Lys267 to alanine abolish the racemization activity for 2-aminohexano-6-lactam); Achromobacter obae [Payoungkiattikun 2015]

References:
[Ahmed 1986] Ahmed, S.A.; Esaki, N.; Tanaka, H.; Soda, K. Mechanism of alpha-amino-epsilon-caprolactam racemase reaction (1986), Biochemistry, 25, 385-388.
[Ahmed 1984] Ahmed, S.A.; Esaki, N.; Tanaka, H.; Soda, K. L-alpha-Amino-beta-thio-epsilon-caprolactam, a new sulfur-containing substrate for alpha-amino-epsilon-caprolactam racemase (1984), FEBS Lett., 174, 76-79.
[Ahmed 1982] Ahmed, S.A.; Esaki, N.; Soda, K. Purification and properties of alpha-amino-epsilon-caprolactam racemase from Achromobacter obae (1982), FEBS Lett., 150, 370-374.
[Ahmed 1985] Ahmed, S.A.; Esaki, N.; Tanaka, H.; Soda, K. Mechanism of inactivation of alpha-amino-epsilon-caprolactam racemase by alpha-amino-delta-valerolactam (1985), Agric. Biol. Chem., 49, 2991-2997.
[Ahmed 1983a] Ahmed, S.A.; Esaki, N.; Tanaka, H.; Soda, K. Properties of alpha-amino-epsilon-caprolactam racemase from Achromobacter obae (1983), Agric. Biol. Chem., 47, 1887-1893.
[Ahmed 1983b] Ahmed, S.A.; Esaki, N.; Tanaka, H.; Soda, K. Racemization of alpha-amino-delta-valerolactam catalyzed by alpha-amino-epsilon-caprolactam racemase from Achromobacter obae (1983), Agric. Biol. Chem., 47, 1149-1150.
[Fukumura 1977] Fukumura, T. Partial purification and some properties of alpha-amino-epsilon-caprolactam-racemizing enzyme from Achromobacter obae (1977), Agric. Biol. Chem., 41, 1509-1510.
[Plhackova 1982] Plhackova, K.; Vojtisek, V.; Plachy, J. Enzymic synthesis of L-lysine from DL-alpha-amino-epsilon-caprolactam by new microbial strains (1982), Folia Microbiol. (Praha), 27, 382-389.
[Crosby 1991] Crosby, J. Synthesis of optically active compounds: A large scale perspective (1991), Tetrahedron, 47, 4789-4846.
[Asano 2005] Asano, Y.; Yamaguchi, S. Dynamic kinetic resolution of amino acid amide catalyzed by D-aminopeptidase and alpha-amino-epsilon-caprolactam racemase (2005), J. Am. Chem. Soc., 127, 7696-7697.
[Yamaguchi 2007] Yamaguchi, S.; Komeda, H.; Asano, Y. New enzymatic method of chiral amino acid synthesis by dynamic kinetic resolution of amino acid amides: use of stereoselective amino acid amidases in the presence of alpha-amino-epsilon-caprolactam racemase (2007), Appl. Environ. Microbiol., 73, 5370-5373.
[Okazaki 2009] Okazaki, S.; Suzuki, A.; Mizushima, T.; Kawano, T.; Komeda, H.; Asano, Y.; Yamane, T. The novel structure of a pyridoxal 5-phosphate-dependent fold-type I racemase, alpha-amino-epsilon-caprolactam racemase from Achromobacter obae (2009), Biochemistry, 48, 941-950.
[Payoungkiattikun 2015] Payoungkiattikun, W.; Okazaki, S.; Nakano, S.; Ina, A.; H-Kittikun, A.; Asano, Y. In silico identification for alpha-amino-epsilon-caprolactam racemases by using information on the structure and function relationship (2015), Appl. Biochem. Biotechnol., 176, 1303-1314 .
[Matsui 2017] Matsui, D.; Fuhshuku, K.I.; Nagamori, S.; Takata, M.; Asano, Y. Isolation and characterization of racemase from Ensifer sp. 23-3 that acts on alpha-aminolactams and alpha-amino acid amides (2017), J. Ind. Microbiol. Biotechnol., 44, 1503-1510 .
[Payoungkiattikun 2017] Payoungkiattikun, W.; Okazaki, S.; Ina, A.; H-Kittikun, A.; Asano, Y. Characterization of an alpha-amino-epsilon-caprolactam racemase with broad substrate specificity from Citreicella sp. SE45 (2017), J. Ind. Microbiol. Biotechnol., 44, 677-685 .
[Frese 2018] Frese, A.; Barrass, S.V.; Sutton, P.W.; Adams, J.P.; Grogan, G. An aminocaprolactam racemase from Ochrobactrum anthropi with promiscuous amino acid ester racemase activity (2018), ChemBioChem, 19, 1711-1715.